Equation: UDP-N-acetyl-alpha-D-mannosamine + N-acetyl-alpha-D-glucosaminyl-di-trans,octa-cis-undecaprenyl diphosphate = N-acetyl-beta-D-mannosaminyl-(1->4)-N-acetyl-alpha-D-glucosaminyl di-trans,octa-cis-undecaprenyl diphosphate + UDP + H(+)
Participants:
- UDP-N-acetyl-alpha-D-mannosamine [UDP-N-acetyl-α-D-mannosamine(2−)]: CHEBI:68623; formula C17H25N3O17P2, charge -2; SMILES CC(=O)N[C@@H]1[C@@H](OP(=O)([O-])OP(=O)([O-])OC[C@H]2O[C@@H](n3ccc(=O)[nH]c3=O)[C@H](O)[C@@H]2O)O[C@H](CO)[C@@H](O)[C@@H]1O
- N-acetyl-alpha-D-glucosaminyl-di-trans,octa-cis-undecaprenyl diphosphate [N-acetyl-α-D-glucosaminyl-1-diphospho-ditrans,polycis-undecaprenol(2−)]: CHEBI:62959; formula C63H103NO12P2, charge -2; SMILES CC(=O)N[C@H]1[C@@H](OP(=O)([O-])OP(=O)([O-])OC/C=C(/C)CC/C=C(/C)CC/C=C(/C)CC/C=C(/C)CC/C=C(/C)CC/C=C(/C)CC/C=C(/C)CC/C=C(/C)CC/C=C(\C)CC/C=C(\C)CCC=C(C)C)O[C@H](CO)[C@@H](O)[C@@H]1O
- N-acetyl-beta-D-mannosaminyl-(1->4)-N-acetyl-alpha-D-glucosaminyl di-trans,octa-cis-undecaprenyl diphosphate [N-acetyl-β-D-mannosaminyl-(1→4)-N-acetyl-α-D-glucosaminyl undecaprenyl diphosphate(2−)]: CHEBI:132210; formula C71H116N2O17P2, charge -2; SMILES CC(=O)N[C@@H]1[C@H](O[C@H]2[C@H](O)[C@@H](NC(C)=O)[C@@H](OP(=O)([O-])OP(=O)([O-])OC/C=C(/C)CC/C=C(/C)CC/C=C(/C)CC/C=C(/C)CC/C=C(/C)CC/C=C(/C)CC/C=C(/C)CC/C=C(/C)CC/C=C(\C)CC/C=C(\C)CCC=C(C)C)O[C@@H]2CO)O[C@H](CO)[C@@H](O)[C@@H]1O
- UDP [UDP(3−)]: CHEBI:58223; formula C9H11N2O12P2, charge -3; SMILES O=c1ccn([C@@H]2O[C@H](COP(=O)([O-])OP(=O)([O-])[O-])[C@@H](O)[C@H]2O)c(=O)[nH]1
- H(+) [hydron]: CHEBI:15378; formula H, charge 1; SMILES [H+]
Reaction SMILES (left to right): CC(=O)N[C@@H]1[C@@H](OP(=O)([O-])OP(=O)([O-])OC[C@H]2O[C@@H](N3C=CC(=O)NC3=O)[C@H](O)[C@@H]2O)O[C@H](CO)[C@@H](O)[C@@H]1O.CC(=O)N[C@H]1[C@@H](OP(=O)([O-])OP(=O)([O-])OC/C=C(/C)CC/C=C(/C)CC/C=C(/C)CC/C=C(/C)CC/C=C(/C)CC/C=C(/C)CC/C=C(/C)CC/C=C(/C)CC/C=C(\C)CC/C=C(\C)CCC=C(C)C)O[C@H](CO)[C@@H](O)[C@@H]1O>>CC(=O)N[C@@H]1[C@H](O[C@H]2[C@H](O)[C@@H](NC(C)=O)[C@@H](OP(=O)([O-])OP(=O)([O-])OC/C=C(/C)CC/C=C(/C)CC/C=C(/C)CC/C=C(/C)CC/C=C(/C)CC/C=C(/C)CC/C=C(/C)CC/C=C(/C)CC/C=C(\C)CC/C=C(\C)CCC=C(C)C)O[C@@H]2CO)O[C@H](CO)[C@@H](O)[C@@H]1O.O=C1C=CN([C@@H]2O[C@H](COP(=O)([O-])OP(=O)([O-])[O-])[C@@H](O)[C@H]2O)C(=O)N1.[H+]
Status: approved, chemically balanced.

Enzymes curated in Swiss-Prot (10 proteins, 10 organisms):
- Bacillus subtilis (strain 168): tagA (P27620; experimental; PMID:16953575, PMID:17163636, PMID:2977387)
- Staphylococcus aureus (strain NCTC 8325 / PS 47): tarA (Q2G2L3; experimental; PMID:18215769)
- Bacillus spizizenii (strain ATCC 23059 / NRRL B-14472 / W23) (Bacillus subtilis subsp. spizizenii): tarA (Q8RKI7; by sequence model)
- Staphylococcus aureus: tarA (Q9LC45; by sequence model)
- Staphylococcus aureus (strain COL): tarA (Q5HI32; by sequence model)
- Staphylococcus aureus (strain MRSA252): tarA (Q6GJ34; by sequence model)
- Staphylococcus aureus (strain MSSA476): tarA (Q6GBJ4; by sequence model)
- Staphylococcus aureus (strain MW2): tarA (Q8NXS7; by sequence model)
- Staphylococcus aureus (strain Mu50 / ATCC 700699): tarA (Q99VX9; by sequence model)
- Staphylococcus aureus (strain N315): tarA (Q7A714; by sequence model)

Literature: PMID:16953575, PMID:2977387, PMID:17163636, PMID:18215769

Enzyme classification: EC 2.4.1.187, N-acetylglucosaminyldiphosphoundecaprenol N-acetyl-beta-D-mannosaminyltransferase
Gene Ontology function: GO:0047244 N-acetylglucosaminyldiphosphoundecaprenol N-acetyl-beta-D-mannosaminyltransferase activity
Cross-references: MetaCyc TEICHOICSYN2-RXN; KEGG R05566
Rhea entry RHEA:16053.
